Pathway: (R)-mevalonate biosynthesis
Organism: Pyrococcus abyssi (strain GE5 / Orsay)

Class: Metabolic intermediate biosynthesis

Sub-pathway: (R)-mevalonate from acetyl-CoA
Step 2 of 3: Hydroxymethylglutaryl-CoA synthase, gene acaA (PYRAB13690), UniProt Q9UYY8, EC 2.3.3.10
  acetoacetyl-CoA + acetyl-CoA + H2O => (3S)-3-hydroxy-3-methylglutaryl-CoA + CoA + H(+) [RHEA:10188]
  Function: Catalyzes the condensation of acetyl-CoA with acetoacetyl-CoA to form 3-hydroxy-3-methylglutaryl-CoA (HMG-CoA). Functions in the mevalonate (MVA) pathway leading to isopentenyl diphosphate (IPP), a key precursor for the biosynthesis of isoprenoid compounds that are building blocks of archaeal membrane lipids.
  Evidence for the pathway: by sequence model
Step 3 of 3: 3-hydroxy-3-methylglutaryl-coenzyme A reductase, gene hmgA (PYRAB03640), UniProt Q9V1R3, EC 1.1.1.34
  (R)-mevalonate + 2 NADP(+) + CoA = (3S)-3-hydroxy-3-methylglutaryl-CoA + 2 NADPH + 2 H(+) [RHEA:15989]
